Nitrites
organism not stated, Comparative Toxicogenomics Database, MeSH D009573

Interactions in context:
- [APP protein modified form binds to Heme] promotes the reaction [[Nitrites co-treated with Hydrogen Peroxide] results in increased metabolism of APP protein modified form] (PMID 25387246)
- [APP protein modified form binds to Heme] results in increased susceptibility to [Nitrites co-treated with Hydrogen Peroxide] (PMID 25387246)
- [Nitrites co-treated with Hydrogen Peroxide] results in increased metabolism of APP protein modified form (PMID 25387246)
- CSF2 protein results in decreased abundance of Nitrites (PMID 10802225)
- 2,4-diaminohypoxanthine inhibits the reaction [[Lipopolysaccharides co-treated with IFNG protein] results in increased abundance of Nitrites] (PMID 7756597)
- [IFNG protein co-treated with IL1B protein] results in increased abundance of Nitrites (PMID 19008341)
- [IFNG protein co-treated with TNF protein] results in increased abundance of Nitrites (PMID 8750759)
- [Lipopolysaccharides co-treated with IFNG protein] results in increased abundance of Nitrites (PMID 7756597)
- Methotrexate inhibits the reaction [sepiapterin inhibits the reaction [2,4-diaminohypoxanthine inhibits the reaction [[Lipopolysaccharides co-treated with IFNG protein] results in increased abundance of Nitrites]]] (PMID 7756597)
- MYD88 protein affects the reaction [[IL1B protein co-treated with IFNG protein] results in increased abundance of Nitrites] (PMID 10967106)
- MYD88 protein mutant form inhibits the reaction [[IL1B protein co-treated with IFNG protein] results in increased abundance of Nitrites] (PMID 10967106)
- [Resveratrol results in increased activity of SIRT1 protein] inhibits the reaction [[IFNG protein co-treated with IL1B protein] results in increased abundance of Nitrites] (PMID 19008341)
- sepiapterin inhibits the reaction [2,4-diaminohypoxanthine inhibits the reaction [[Lipopolysaccharides co-treated with IFNG protein] results in increased abundance of Nitrites]] (PMID 7756597)
- IL1B protein inhibits the reaction [Nitroprusside results in increased secretion of Nitrites] (PMID 10691295)
- Morphine inhibits the reaction [OXT protein results in increased abundance of Nitrites] (PMID 9151298)
- Naloxone inhibits the reaction [Morphine inhibits the reaction [OXT protein results in increased abundance of Nitrites]] (PMID 9151298)
- OXT protein results in increased abundance of Nitrites (PMID 9151298)
- SOD1 protein inhibits the reaction [Nitroprusside results in increased secretion of Nitrites] (PMID 10691295)
- TNF protein results in decreased abundance of Nitrites (PMID 10802225)

Effects on cell and tissue processes:
- [Bucladesine results in decreased apoptotic process] which results in increased abundance of Nitrites, in Neutrophils (PMID 10802225)
- [CSF2 protein results in decreased apoptotic process] which results in decreased abundance of Nitrites, in Neutrophils (PMID 10802225)
- [TNF protein results in increased apoptotic process] which results in decreased abundance of Nitrites, in Neutrophils (PMID 10802225)
- [APP protein modified form binds to Heme] promotes the reaction [[Nitrites co-treated with Hydrogen Peroxide] results in increased peptidyl-tyrosine modification] (PMID 25387246)
- [Nitrites co-treated with Hydrogen Peroxide] results in increased peptidyl-tyrosine modification (PMID 25387246)
- [[Nitrites co-treated with Hydrogen Peroxide] results in increased peptidyl-tyrosine modification] which results in decreased protein homooligomerization (PMID 25387246)
